Arsenic
Lumbricus rubellus, Comparative Toxicogenomics Database, MeSH D001151

Arsenic binds to protein:
- MT2 (PMID 15871235)

Arsenic results in increased expression of protein:
- MT2 (PMID 15871235)
